Visualization of lncRNAs and mRNAs in enriched pathways
Profiles of Long Non-Coding RNAs and mRNA Expression in Human Macrophages Regulated by Interleukin-27. Xiaojun Hu, et al. Int J Mol Sci. 2019 Dec;20(24):6207. PMC6941108, Figure 3

Visualization of lncRNAs and mRNAs in enriched pathways. (A) Reactome pathway: immune system in brown module. (B) Reactome pathway: cell cycle in the yellow module. Rectangle nodes represent lncRNAs and ellipse nodes represent mRNAs. Solid blue lines denote connections between lncRNAs and their target mRNAs predicted by LncTar. Dashed blue lines denote lncRNA targeting neighbor mRNA genes retrieved by Bedtools. Solid grey lines denote protein–protein interactions determined by STRING. Red color denotes upregulated genes. Green color denotes downregulated genes.

Automatic matches of the figure's words to Homo sapiens gene names (unchecked): LINC00937, KIF20A, AIM2, HMMR, CCNE2, NDC80, CDCA5, SOCS3, TYMS, CDC45, PTTG1, GINS2, IFI27, CD80, PGM1, TUBB3, MYBL2, CDK1, CIITA, NCF1, BUB1B, CENPF, TK1, ESCO2, HLA-DPA1, RRM2, HLA-DPB1, PLK1, CXCL8, CD209, CDC6, E2F1, CCNB1, TPX2, NEK2, CD74, TOP2A, BUB1, CDC20, GM2A, E2F2, KIF23, FGL2, NCAPG, UBE2C, MCM10, HJURP, HCP5, USP2-AS1
